Automatic matches of the figure's words to Homo sapiens gene names (unchecked): FAN1, SLX4, ERCC1
Automatic matches of the figure's words to Mus musculus gene names (unchecked): fa, Fan1, Slx4, Ercc1

Caption: In mammalian cells, the FA pathway is the predominant activity orchestrating ICL repair during S-phase, although a role for NER is not excluded. A role for NER in the repair of ICLs in G1-phase of the mammalian cell cycle has been demonstrated, but it is unclear whether the FA pathway can contribute outside of S-phase. The work of Mulderring and Garaycoechea underlines the important role for TC-NER in response to ICLs. The extreme sensitivity of XPF-ERCC1 deficient cells, outside of its role in either NER and FA pathways, implies the existence of additional repair pathway(s) for counteracting ICLs. These could involve (in a nonexclusive manner), MMR, FAN1, SNM1A, CSB, and HRR events initiated by alternative endonucleases. CSA, Cockayne Syndrome A protein; CSB, Cockayne Syndrome B protein; FA, Fanconi anaemia; FAN1, Fanconi-associated nuclease 1; FANCD2-FANCI, Fanconi anaemia Group D2 and Fanconi anaemia Group I; G1-phase, Gap 1 phase; HRR, homologous recombination-based repair; ICL, interstrand crosslink; MMR, mismatch repair; NER, nucleotide excision repair; SLX4, structure-specific endonuclease subunit SLX4; SNM1A, sensitive to nitrogen mustard 1A; S-phase, synthesis phase; TC-NER, transcription-coupled NER.
Paper: XPF–ERCC1: Linchpin of DNA crosslink repair. Peter J. McHugh. PLoS Genet. 2020 Apr;16(4):e1008616. PMC7144958, F1
Pathway figure: XPF–ERCC1: Linchpin of DNA crosslink repair
